Escherichia coli serotype O:71/Salmonella enterica serotype O:28ac pre-O antigen (cpd46192) in ModelSEED biochemistry

formula C139H227N6O61P2R, charge -2; SMILES *O[C@H]1[C@H](NC(C)=O)[C@@H](O)[C@@H](O[C@@H]2[C@@H](O)[C@H](C)O[C@@H](O[C@@H]3[C@H](O)[C@@H](O)[C@H](O[C@H]4[C@@H](O)[C@@H](CO)O[C@H](O[C@H]5[C@H](NC(C)=O)[C@@H](O)[C@@H](O[C@@H]6[C@@H](O)[C@H](C)O[C@@H](O[C@@H]7[C@H](O)[C@@H](O)[C@H](O[C@H]8[C@@H](O)[C@@H](CO)O[C@H](O[C@H]9[C@H](NC(C)=O)[C@@H](O)[C@@H](O[C@@H]%10[C@@H](O)[C@H](C)O[C@@H](O[C@@H]%11[C@H](O)[C@@H](O)[C@H](O[C@H]%12[C@@H](O)[C@@H](CO)O[C@H](OP(=O)([O-])OP(=O)([O-])OC/C=C(/C)CC/C=C(/C)CC/C=C(/C)CC/C=C(/C)CC/C=C(/C)CC/C=C(/C)CC/C=C(/C)CC/C=C(/C)CC/C=C(\C)CC/C=C(\C)CCC=C(C)C)[C@@H]%12NC(C)=O)O[C@@H]%11CO)[C@@H]%10O)O[C@@H]9C)[C@@H]8NC(C)=O)O[C@@H]7CO)[C@@H]6O)O[C@@H]5C)[C@@H]4NC(C)=O)O[C@@H]3CO)[C@@H]2O)O[C@@H]1C

MetaCyc CPD-24192

Formed in:
- 2 alpha-D-Qui3NAc-(1->3)-alpha-L-Rha-(1->4)-beta-D-Gal-(1->3)-alpha-D-GalNAc-PP-Und <=> H+ + Bactoprenyl diphosphate + Escherichia coli serotype O:71/Salmonella enterica serotype O:28ac pre-O antigen (rxn59124)
Consumed in:
- 3 Acetyl-CoA + Escherichia coli serotype O:71/Salmonella enterica serotype O:28ac pre-O antigen <=> 3 CoA + Escherichia coli serotype O:71 O antigen (rxn57179)
- UDP-glucose + Escherichia coli serotype O:71/Salmonella enterica serotype O:28ac pre-O antigen <=> UDP + H+ + Salmonella enterica serotype O:28ac O antigen (rxn59444)